The proposed model of Si-mediated alleviation of Fe deficiency in cucumber
Silicon enhances leaf remobilization of iron in cucumber under limited iron conditions. Jelena Pavlovic, et al. Ann Bot. 2016 Aug;118(2):271-280. PMC4970368, Fig. 6

The proposed model of Si-mediated alleviation of Fe deficiency in cucumber. In roots, Si increases Fe pools in the root apoplast (1) and enhances the accumulation of Fe-chelating compounds (organic acids and phenolics) in roots by stimulating expression of genes related to their biosynthesis (TCA cycle; shikimate and phenylpropanoid pathway; see ) for improved mobilization of Fe from the rhizosphere and reutilization of root apoplastic Fe (2), followed by the upregulated expression levels of the proteins involved in Strategy 1 reduction-based Fe uptake, i.e. HA1, FRO2 (in cucumber also known as CsFRO1; ) and IRT1 (3). Silicon also increases root to shoot movement of Fe complexed by citrate (and malate) via xylem (4). In leaves, Si enhances expression of NAS1 genes responsible for NA biosynthesis (see ) in sink leaves (5) and expression of YSL1 genes responsible for Fe phloem loading and phloem transport of NA-chelated Fe from sink to source leaves (see ), as well as for unloading of the Fe–NA complex arriving via the phloem in young leaves (6). CC/SE, companion cell/sieve element; TC, transfer cell.

Possible Homo sapiens genes, matched automatically to the figure's text: STAB2, SLC13A1, AIF1
